Pathway figure: Schematic representation of the two mechanisms for the combined VIP signaling- and circadian clock-regulated per1 gene expression
Paper: Modeling the VPAC2-Activated cAMP/PKA Signaling Pathway: From Receptor to Circadian Clock Gene Induction. Haiping Hao, et al. Biophys J. 2006 Mar 1;90(5):1560-1571. PMC1367307, F2

Caption: Schematic representation of the two mechanisms for the combined VIP signaling- and circadian clock-regulated per1 gene expression. (A) The mechanism represented by , where either VIP signaling-activated CREB or the circadian transcription factor Bmal1/Clk can activate the transcription machinery to reach its maximum rate. When both are present, it is effectively as if only one is binding to the transcriptional machinery at a time to reach the maximum rate of transcription. (B) The mechanism represented by , where both CREB and Bmal1/Clk can activate the gene transcription to their individual respective maxima. When both are present, they both bind to the transcriptional machinery and have an additive or synergistic effect on the rate of transcription. C, CREB; B/C, Bmal1/Clk; Pol II, RNA polymerase II. The arrow denotes the direction of per1 transcription.
